Cell division protein ZapB (zapB, b3928, UniProt P0AF36)

Organism: Escherichia coli K-12 MG1655
General function: FtsZ-dependent cytokinesis
Specific function: Non-essential, abundant cell division factor that is required for proper Z-ring formation. It is recruited early to the divisome by direct interaction with FtsZ, stimulating Z-ring assembly and thereby promoting cell division earlier in the cell cycle. Its recruitment to the Z-ring requires functional FtsA or ZipA.

Gene Ontology
Function: barrier septum assembly; cell division site; cytoplasm; FtsZ-dependent cytokinesis; identical protein binding